Curated chemical-gene interactions, Comparative Toxicogenomics Database
Organism: Homo sapiens

The compound results in decreased activity of protein:
- ABCB1 (PMID 21321059)

Interactions in context:
- the compound inhibits the reaction [ABCB1 protein results in increased transport of calcein AM] (PMID 21321059)
- the compound inhibits the reaction [ABCB1 protein results in increased transport of Digoxin] (PMID 21321059)
- the compound inhibits the reaction [ABCB1 protein results in increased transport of Ivermectin] (PMID 21321059)
- CHRNA7 protein mutant form results in decreased susceptibility to the compound (PMID 23016960)

Compound: spinosad (MeSH C415329)
